PTPN9 (protein tyrosine phosphatase, non-receptor type 9)
Signalling relations curated in SPIKE. Organism: Homo sapiens.

- Upstream: MYC inhibits (-) PTPN9 by transcription regulation. MYC putative target genes [Zeller 2006, PMID 17093053]
- Interacts with: RTN3 (IP) [PMID 16189514]; GHR [PMID 12907755]